3-Oxopentanoic acid
KEGG compound C02233
Also called: 3-Oxopentanoate

[Properties]
* Formula: C5H8O3
* Exact mass: 116.0473
* Mol weight: 116.12

[Classification]
* Lipids > FA  Fatty acyls > FA01 Fatty Acids and Conjugates > FA0106 Oxo fatty acids

[Cross-references]
* PubChem: 5297
* ChEBI: 166454 27401
* LIPIDMAPS: LMFA01060005
* PDB-CCD: QT8[PDBj]
* NIKKAJI: J206.092B
